Possible Homo sapiens genes, matched automatically to the figure's text: THBS2, SEMA3C, PLAU, FGF7, THBS1, TIMP3, IGFBP7, INHBA, SCG2, IGF1, PDGFRA, DSC3, KCNN4, PMEPA1, PDGFRB, PALLD, CRYAB, ACTA2, HIF1A, FOS, RASSF2, EGR2, DUSP1, NR4A1

Caption: Significant association of the 97 gene signature with transcription factors TP53 and HIF1α. IPA analysis of gene networks from the 97 gene signature significantly associated with TP53 and HIF1α pathways. Identified gene networks were ranked to score (Z-score = 02). TP53, p = 0.000267 and HIF1α p = 0.00103. IPA; Ingenuity Pathway Analysis. TP53; Tumor protein p53. HIF1α; Hypoxia-inducible factor 1-alpha.
Paper: The Prognostic 97 Chemoresponse Gene Signature in Ovarian Cancer. Abel Matondo, et al. Sci Rep. 2017;7:9689. PMC5575202, F5
Pathway figure: Significant association of the 97 gene signature with transcription factors TP53 and HIF1A
